MNXR170191: reaction in the MetaNetX namespace

Reaction: N(6)-propanoyl-L-lysyl-[protein] + CoA = L-lysyl-[protein] + propanoyl-CoA
Not balanced or not checked.
Compounds:
- N(6)-propanoyl-L-lysyl-[protein] (MNXM1090723; rheaG:13758)
- CoA (MNXM727276; chebi:57287), C21H32N7O16P3S, charge -4, SMILES CC(C)(COP(=O)([O-])OP(=O)([O-])OC[C@H]1O[C@@H](N2C=NC3=C2N=CN=C3N)[C@H](O)[C@@H]1OP(=O)([O-])[O-])[C@@H](O)C(=O)NCCC(=O)NCCS
- L-lysyl-[protein] (MNXM1091310; rheaG:9752)
- propanoyl-CoA (MNXM1364266; chebi:57392), C24H36N7O17P3S, charge -4, SMILES CCC(=O)SCCNC(=O)CCNC(=O)[C@H](O)C(C)(C)COP(=O)([O-])OP(=O)([O-])OC[C@H]1O[C@@H](N2C=NC3=C2N=CN=C3N)[C@H](O)[C@@H]1OP(=O)([O-])[O-]

The same reaction in each source database:
- Rhea 54020: propanoyl-CoA + L-lysyl-[protein] = N(6)-propanoyl-L-lysyl-[protein] + CoA + H(+)
